ARG82 (SGD:S000002580)
GO-CAM causal activity model. Organism: Saccharomyces cerevisiae S288C.

Annotated activities:
- ARG82 has 1-phosphatidylinositol-3-kinase activity [PMID 16123124]
- ARG82 has inositol-1,3,4,5,6-pentakisphosphate kinase activity [PMID 11311242]
- ARG82 has inositol-1,3,4,5-tetrakisphosphate 6-kinase activity [PMID 11311242]
- ARG82 has inositol-1,4,5,6-tetrakisphosphate 3-kinase activity [PMID 10720331]
- ARG82 has inositol-1,4,5-trisphosphate 3-kinase activity [PMID 10683435]
- ARG82 has inositol-1,4,5-trisphosphate 6-kinase activity [PMID 10720331]
- ARG82 acts in positive regulation of transcription by RNA polymerase II [PMID 12828642]
- ARG82 acts in negative regulation of transcription by RNA polymerase II [PMID 12828642]
- ARG82 acts in macroautophagy [PMID 19793921]
- ARG82 acts in phosphatidylinositol phosphate biosynthetic process [PMID 16123124]
- ARG82 acts in inositol phosphate biosynthetic process [PMID 11311242]
- ARG82 acts in protein stabilization [PMID 10632874]
- ARG82 acts in regulation of arginine biosynthetic process [PMID 11119723, PMID 2274024, PMID 22992733, PMID 8043104]
- ARG82 has protein-macromolecule adaptor activity; input ARG80 [PMID 10632874]
- ARG82 has protein-macromolecule adaptor activity [PMID 10632874]
- ARG82 has protein-macromolecule adaptor activity; input MCM1 [PMID 10632874]
Other statements:
- ARG82 (located in nucleus) [PMID 3311884]